RHEA:69699: beta-D-glucosyl-(1<->1')-N-hexadecanoylsphing-4-enine + H2O = N-hexadecanoylsphing-4-enine + beta-D-glucose

Participants:
- beta-D-glucosyl-(1<->1')-N-hexadecanoylsphing-4-enine [β-D-glucosyl-N-hexadecanoylsphingosine]: CHEBI:84716; formula C40H77NO8, charge 0; SMILES CCCCCCCCCCCCC/C=C/[C@@H](O)[C@H](CO[C@@H]1O[C@H](CO)[C@@H](O)[C@H](O)[C@H]1O)NC(=O)CCCCCCCCCCCCCCC
- H2O [water]: CHEBI:15377; formula H2O, charge 0; SMILES O
- N-hexadecanoylsphing-4-enine [N-hexadecanoylsphingosine]: CHEBI:72959; formula C34H67NO3, charge 0; SMILES CCCCCCCCCCCCC/C=C/[C@@H](O)[C@H](CO)NC(=O)CCCCCCCCCCCCCCC
- beta-D-glucose [β-D-glucose]: CHEBI:15903; formula C6H12O6, charge 0; SMILES OC[C@H]1O[C@@H](O)[C@H](O)[C@@H](O)[C@@H]1O
Reaction SMILES (left to right): CCCCCCCCCCCCC/C=C/[C@@H](O)[C@H](CO[C@@H]1O[C@H](CO)[C@@H](O)[C@H](O)[C@H]1O)NC(=O)CCCCCCCCCCCCCCC.[H]O[H]>>CCCCCCCCCCCCC/C=C/[C@@H](O)[C@H](CO)NC(=O)CCCCCCCCCCCCCCC.OC[C@H]1O[C@@H](O)[C@H](O)[C@@H](O)[C@@H]1O
Status: approved, chemically balanced.
Comment: Published in: "The configurations at the anomeric carbon of the reaction products of some digestive carbohydrases." Semenza, G., Curtius, H.-C., Raunhardt, O. & Muller, M. (1969) Carbohydr. Res.10, 417-428.

Enzymes curated in Swiss-Prot (4 proteins, 4 organisms):
- Rattus norvegicus (Rat): Lct, Lactase/phlorizin hydrolase (Q02401; physiological direction left-to-right; experimental; PMID:4752949)
- Homo sapiens (Human): LCT, Lactase/phlorizin hydrolase (P09848; physiological direction left-to-right; by similarity)
- Oryctolagus cuniculus (Rabbit): LCT, Lactase/phlorizin hydrolase (P09849; physiological direction left-to-right; by similarity)
- Ovis aries (Sheep): LCT, Lactase/phlorizin hydrolase (W5PLZ6; physiological direction left-to-right; by similarity)

Literature: PMID:11106409, PMID:4752949
